A biochemical reaction

Equation
Poly(ethylene terephthalate)(n) + H2O <=> Poly(ethylene terephthalate)(n-1) + 4-(2-Hydroxyethoxycarbonyl)benzoate

Compounds
- H2O (C00001, H2O)
- 4-(2-Hydroxyethoxycarbonyl)benzoate (C21450, C10H10O5)
- Poly(ethylene terephthalate) (C21451, (C10H8O4)n)

Pathways
- Polycyclic aromatic hydrocarbon degradation (map00624)
- Metabolic pathways (map01100)
- Microbial metabolism in diverse environments (map01120)

Name of this reaction: poly(ethylene terephthalate) hydrolase
KEGG reaction R11540

Enzymes
- poly(ethylene terephthalate) hydrolase (EC 3.1.1.101)

Orthologs
- poly(ethylene terephthalate) hydrolase (K21104)

Cross-references
- RHEA: 49531
